OptFlux repository model iMF721: Glutathione metabolism
Organism: an organism that the file does not name
10 reactions and 18 genes.
The model file names no subsystems; reactions are grouped by the subsystem or pathway that their identifiers have in BiGG, VMH, KEGG or MetaCyc, so a group may be only a fragment of its pathway.

reaction | equation | compartment | EC | gene rule | PMID
4-amino-2-methyl-5-phosphomethylpyrimidine synthetase | H2O + R-S-Cysteinylglycine <-> Glycine + R-S-Alanine | cytosol | 3.4.11.1, 3.4.11.2, 3.4.11.23 | PSHAa2388 | -
gamma-L-Glutamyl-L-cysteine:glycine ligase (ADP-forming) | ATP + Glycine + gamma-Glutamylcysteine -> ADP + Phosphate + GSH + H+ | cytosol | 6.3.2.3 | PSHAa2599 | -
gamma-L-Glutamyl-L-cysteinyl-glycine:spermidine ligase (ADP-forming) | ATP + GSH + Spermidine -> ADP + Phosphate + H+ + Glutathionylspermidine | cytosol | 6.3.1.9 | PSHAa2455 | -
gamma-L-Glutamyl-L-cysteinyl-glycine:spermidine amidase | H2O + Glutathionylspermidine <-> GSH + Spermidine | cytosol | 3.5.1.78 | PSHAa2455 | -
Glutathione:hydrogen-peroxide oxidoreductase | H2O2 + 2 GSH <-> 2 H2O + Oxidized glutathione | cytosol | 1.11.1.9 | (PSHAa1253) or (PSHAa2487) | -
glutathione:NADP+ oxidoreductase | NADPH + H+ + Oxidized glutathione -> NADP + 2 GSH | cytosol | 1.8.1.7 | PSHAa0360 | -
glutathione hydralase (periplasmic) | H2O + GSH <-> L-Glutamate + Cys-Gly | cytosol | 2.3.2.2 | PSHAa1566 | -
L-Glutamate:L-cysteine gamma-ligase (ADP-forming) | ATP + L-Glutamate + L-Cysteine -> ADP + Phosphate + H+ + gamma-Glutamylcysteine | cytosol | 6.3.2.2 | (PSHAb0107) or (PSHAa0937) | -
membrane alanyl aminopeptidase | H2O + Cys-Gly <-> Glycine + L-Cysteine | cytosol | 3.4.11.2 | (PSHAa0608) or (PSHAb0302) or (PSHAa1143 and PSHAa1484) or (PSHAa2037 and PSHAa2423) or (PSHAa1676) or (PSHAa2492) | -
S-adenosylmethioninamine:cadaverine 3-aminopropyltransferase | S-Adenosylmethioninamine + Cadaverine <-> H+ + 5-Methylthioadenosine + Aminopropylcadaverine | cytosol | 2.5.1.16 | PSHAa2847 | -

Genes: PSHAa2455, PSHAa1253, PSHAa2487, PSHAa1566, PSHAa0360, PSHAa2599, PSHAa0608, PSHAb0302, PSHAa1143, PSHAa1484, PSHAa2037, PSHAa2423, PSHAa1676, PSHAa2492, PSHAb0107, PSHAa0937, PSHAa2388, PSHAa2847